Curated chemical-gene interactions, Comparative Toxicogenomics Database
Organism: Homo sapiens

The compound results in decreased expression of mRNA:
- FLG, IVL, KRT1, KRT10, LORICRIN, PSORS1C2 (PMID 9219563)

Interactions in context:
- [1,3-dihydroxy-4,4,5,5-tetramethyl-2-(4-carboxyphenyl)tetrahydroimidazole results in decreased nitrosation of and results in increased ubiquitination of and results in increased degradation of BCL2 protein] which results in increased susceptibility to the compound (PMID 16980304)
- [dipropylenetriamine-NONOate results in increased nitrosation of and results in decreased ubiquitination of and results in decreased degradation of BCL2 protein] which results in decreased susceptibility to the compound (PMID 16980304)
- [Nitroprusside results in increased nitrosation of and results in decreased ubiquitination of and results in decreased degradation of BCL2 protein] which results in decreased susceptibility to the compound (PMID 16980304)
- [pimagedine results in decreased nitrosation of and results in increased ubiquitination of and results in increased degradation of BCL2 protein] which results in increased susceptibility to the compound (PMID 16980304)
- [potassium chromate(VI) results in increased abundance of the compound] which results in increased phosphorylation of EGFR protein (PMID 32006662)
- [potassium chromate(VI) results in increased abundance of the compound] which results in increased expression of MIR126 mRNA (PMID 32006662)
- [potassium chromate(VI) results in increased abundance of the compound] which results in increased expression of MIR222 mRNA (PMID 32006662)
- PAPSS1 protein binds to and affects the metabolism of the compound (PMID 15065880)

Effects on cell and tissue processes:
- [potassium chromate(VI) results in increased abundance of the compound] which results in increased cell population proliferation, in Bronchi, Epithelial Cells, Cell Line, Transformed (PMID 32006662)
- [potassium chromate(VI) results in increased abundance of the compound] which results in increased glucose import, in Bronchi, Epithelial Cells, Cell Line, Transformed (PMID 32006662)
- [[potassium chromate(VI) results in increased abundance of the compound] which results in increased glucose import] which results in increased uptake of 2-(N-(7-nitrobenz-2-oxa-1,3-diazol-4-yl)amino)-2-deoxyglucose, in Bronchi, Epithelial Cells, Cell Line, Transformed (PMID 32006662)
- [potassium chromate(VI) results in increased abundance of the compound] which affects lactate metabolic process, in Bronchi, Epithelial Cells, Cell Line, Transformed (PMID 32006662)
- [[potassium chromate(VI) results in increased abundance of the compound] which affects lactate metabolic process] which results in increased abundance of Lactic Acid, in Bronchi, Epithelial Cells, Cell Line, Transformed (PMID 32006662)
- Rotenone promotes the reaction [[[potassium chromate(VI) results in increased abundance of the compound] which affects lactate metabolic process] which results in increased abundance of Lactic Acid], in Bronchi, Epithelial Cells, Cell Line, Transformed (PMID 32006662)
- the compound results in decreased positive regulation of keratinocyte differentiation, in Keratinocytes, Cell Line (PMID 9219563)

Compound: Chromates (MeSH D002840)
